(R)-pantothenate biosynthesis in Azobacteroides pseudotrichonymphae genomovar. CFP2

Class: Cofactor biosynthesis

Sub-pathway: (R)-pantoate from 3-methyl-2-oxobutanoate
Step 1 of 2: 3-methyl-2-oxobutanoate hydroxymethyltransferase, gene panB (CFPG_745), UniProt B6YS36, EC 2.1.2.11
  (6R)-5,10-methylene-5,6,7,8-tetrahydrofolate + 3-methyl-2-oxobutanoate + H2O = 2-dehydropantoate + (6S)-5,6,7,8-tetrahydrofolate [RHEA:11824]
  Cofactors: Mg(2+)
  Location: Cytoplasm
  Function: Catalyzes the reversible reaction in which hydroxymethyl group from 5,10-methylenetetrahydrofolate is transferred onto alpha-ketoisovalerate to form ketopantoate.
  Evidence for the pathway: by sequence model

Sub-pathway: (R)-pantothenate from (R)-pantoate and beta-alanine
Step 1 of 1: Pantothenate synthetase, gene panC (CFPG_737), UniProt B6YS28, EC 6.3.2.1
  (R)-pantoate + beta-alanine + ATP = (R)-pantothenate + AMP + diphosphate + H(+) [RHEA:10912]
  Location: Cytoplasm
  Evidence for the pathway: by sequence model
